Curated chemical-gene interactions, Comparative Toxicogenomics Database
Organism: Homo sapiens

Interactions in context:
- the compound inhibits the reaction [Hydrogen Peroxide results in increased expression of BAX protein] (PMID 36058301)
- NFE2L2 protein affects the reaction [the compound inhibits the reaction [Hydrogen Peroxide results in increased expression of BAX protein]] (PMID 36058301)
- the compound inhibits the reaction [Hydrogen Peroxide results in decreased expression of BCL2 protein] (PMID 36058301)
- the compound inhibits the reaction [Hydrogen Peroxide results in increased expression of CASP3 protein] (PMID 36058301)
- the compound inhibits the reaction [Hydrogen Peroxide results in increased expression of CASP9 protein] (PMID 36058301)
- the compound inhibits the reaction [Hydrogen Peroxide results in decreased expression of and results in decreased activity of CAT protein] (PMID 36058301)
- the compound inhibits the reaction [Hydrogen Peroxide results in decreased expression of CAT mRNA] (PMID 36058301)
- NFE2L2 protein affects the reaction [the compound inhibits the reaction [Hydrogen Peroxide results in decreased expression of CAT protein]] (PMID 36058301)
- the compound inhibits the reaction [Hydrogen Peroxide results in decreased expression of GPX1 mRNA] (PMID 36058301)
- the compound inhibits the reaction [Hydrogen Peroxide results in decreased expression of HMOX1 mRNA] (PMID 36058301)
- the compound inhibits the reaction [Hydrogen Peroxide results in decreased expression of HMOX1 protein] (PMID 36058301)
- NFE2L2 protein affects the reaction [the compound inhibits the reaction [Hydrogen Peroxide results in decreased expression of HMOX1 protein]] (PMID 36058301)
- the compound inhibits the reaction [Hydrogen Peroxide results in increased expression of KEAP1 mRNA] (PMID 36058301)
- the compound inhibits the reaction [Hydrogen Peroxide results in increased expression of KEAP1 protein] (PMID 36058301)
- NFE2L2 protein affects the reaction [the compound inhibits the reaction [Hydrogen Peroxide results in increased expression of KEAP1 protein]] (PMID 36058301)
- the compound promotes the reaction [Hydrogen Peroxide affects the localization of NFE2L2 protein] (PMID 36058301)
- NFE2L2 protein affects the reaction [the compound inhibits the reaction [Hydrogen Peroxide results in decreased expression of NQO1 protein]] (PMID 36058301)
- NFE2L2 protein affects the reaction [the compound inhibits the reaction [Hydrogen Peroxide results in decreased expression of SOD2 protein]] (PMID 36058301)
- the compound inhibits the reaction [Hydrogen Peroxide results in decreased expression of NQO1 mRNA] (PMID 36058301)
- the compound inhibits the reaction [Hydrogen Peroxide results in decreased expression of NQO1 protein] (PMID 36058301)
- the compound inhibits the reaction [Hydrogen Peroxide results in decreased expression of SOD2 protein] (PMID 36058301)

Effects on cell and tissue processes:
- the compound inhibits the reaction [Hydrogen Peroxide results in increased apoptotic process], in HaCaT Cells (PMID 36058301)
- the compound inhibits the reaction [Hydrogen Peroxide results in decreased cellular metabolic process], in HaCaT Cells (PMID 36058301)
- the compound inhibits the reaction [[Hydrogen Peroxide results in decreased cellular metabolic process] which results in increased lactate dehydrogenase activity], in HaCaT Cells, Extracellular Fluid (PMID 36058301)
- NFE2L2 protein affects the reaction [the compound inhibits the reaction [Hydrogen Peroxide results in decreased cellular metabolic process]], in HaCaT Cells (PMID 36058301)
- the compound inhibits the reaction [Hydrogen Peroxide results in decreased glutathione peroxidase activity], in HaCaT Cells (PMID 36058301)
- the compound inhibits the reaction [Hydrogen Peroxide results in increased lactate dehydrogenase activity], in HaCaT Cells, Extracellular Fluid (PMID 36058301)
- NFE2L2 protein affects the reaction [the compound inhibits the reaction [Hydrogen Peroxide results in increased lactate dehydrogenase activity]], in HaCaT Cells, Extracellular Fluid (PMID 36058301)
- the compound promotes the reaction [[Hydrogen Peroxide affects protein localization to nucleus] which results in increased import of NFE2L2 protein], in HaCaT Cells, Cell Nucleus (PMID 36058301)
- the compound inhibits the reaction [[Hydrogen Peroxide affects reactive oxygen species metabolic process] which results in increased abundance of Malondialdehyde], in HaCaT Cells, Intracellular Space (PMID 36058301)
- the compound inhibits the reaction [[Hydrogen Peroxide affects reactive oxygen species metabolic process] which results in increased abundance of Reactive Oxygen Species], in HaCaT Cells, Intracellular Space (PMID 36058301)
- the compound inhibits the reaction [Hydrogen Peroxide results in decreased superoxide dismutase activity], in HaCaT Cells (PMID 36058301)

Compound: dendrobine (MeSH C002077)
